LAMTOR5: pathway-derived functional interactions
Reactome functional interaction network. Organism: Homo sapiens.

- LAMTOR5 acts on [activation] FKBP1A.
- LAMTOR5 inhibits (-) [inhibition, same complex, same reaction, shared input] AKT1S1.
- LAMTOR5 inhibits (-) [inhibition, same complex, shared input] YWHAB.
- LAMTOR5 is acted on by [activation] CASTOR1, CASTOR2, FLCN, FNIP1, FNIP2, SAMTOR, SESN1, SESN2, TSC1, TSC2.
- LAMTOR5 is acted on by [catalysis] AKT1, PRKAA1, PRKAA2, PRKAB1, PRKAB2, PRKAG1, PRKAG2, PRKAG3.
- LAMTOR5 is functionally linked, without direction, to [activation, catalysis, inhibition] EIF4E, EIF4EBP1, RPS6KB1.
- LAMTOR5 is functionally linked, without direction, to [activation, inhibition] DEPDC5, ITFG2, KICS2, KPTN, MIOS, NPRL2, NPRL3, SEC13, SEH1L, SZT2, WDR24, WDR59.
- LAMTOR5 is functionally linked, without direction, to [catalysis, inhibition] MAF1.
- LAMTOR5 is functionally linked, without direction, to [same complex, same reaction, shared input] LAMTOR1, LAMTOR2, LAMTOR3, LAMTOR4, MLST8, MTOR, RHEB, RPTOR, RRAGA, RRAGB, RRAGC, RRAGD, SLC38A9.
- LAMTOR5 is functionally linked, without direction, to [same complex, shared input] ATG101, ATG13, RB1CC1, ULK1.
- LAMTOR5 is functionally linked, without direction, to [same complex] ATP6V0B, ATP6V0C, ATP6V0D1, ATP6V0D2, ATP6V0E1, ATP6V0E2, ATP6V1A, ATP6V1B1, ATP6V1B2, ATP6V1C1, ATP6V1C2, ATP6V1D, ATP6V1E1, ATP6V1E2, ATP6V1F, ATP6V1G1, ATP6V1G2, ATP6V1G3, ATP6V1H, TCIRG1.
- LAMTOR5 is inhibited by (-) [inhibition] SH3BP4.